Organism: Homo sapiens
Specific function: May be involved in inflammation and recognition of cytosolic pathogen-associated molecular patterns (PAMPs) not intercepted by membrane-bound receptors. Acts as a negative regulator of the type I interferon signaling pathway by serving as an adapter to promote DTX4-mediated ubiquitination of activated TBK1, and its subsequent degradation. Suppresses NF-kappaB induction by the cytokines TNFA and IL1B, suggesting that it operates at a point of convergence in these two cytokine signaling pathways.
Domains: NACHT (PF05729), LRR_6 (PF13516), NLRC4_HD2 (PF17776), NOD2_WH (PF17779), PYRIN (PF02758)

## Associated metabolites
Convergence

## Pathways
Pathogenic Escherichia coli infection (map05130)

## Gene Ontology
Biological process: regulation of type I interferon production; inflammatory response
Cellular component: cytosol
Molecular function: ATP binding

## References
PMID 14702039, PMID 15489334, PMID 12563287, PMID 12093792, PMID 12387869, PMID 22388039, PMID 22928810

Protein: NACHT, LRR and PYD domains-containing protein 4 (gene NLRP4, UniProt Q96MN2, HMDBP12751); also called Cancer/testis antigen 58, PAAD and NACHT-containing protein 2, PYRIN and NACHT-containing protein 2, PYRIN-containing APAF1-like protein 4, Ribonuclease inhibitor 2, CT58, PAN2, PYPAF4